One subsystem of Recon3D, a genome-scale metabolic model of Homo sapiens: 41 reactions and 23 genes.

reaction | equation | compartment | EC | gene rule | PMID
Arabinose reductase | L-Arabinose + H+ + Nicotinamide adenine dinucleotide phosphate - reduced => L Arabinitol + Nicotinamide adenine dinucleotide phosphate | cytosol | 1.1.1.21, 1.1.1.2 | AKR1A1 or AKR7A2 or AKR1A1 or AKR1B1 | -
L-arabinitol 4-dehydrogenase | L Arabinitol + Nicotinamide adenine dinucleotide <=> H+ + Nicotinamide adenine dinucleotide - reduced + L-Xylulose | cytosol | 1.1.1.12 | - | -
Xylulose reductase | H+ + Nicotinamide adenine dinucleotide phosphate - reduced + L-Xylulose <=> Nicotinamide adenine dinucleotide phosphate + Xylitol | cytosol | 1.1.1.10 | DCXR | -
Xylitol:NAD oxidoreductase Pentose and glucuronate interconversions EC:1.1.1.15 | Nicotinamide adenine dinucleotide + Xylitol <=> H+ + Nicotinamide adenine dinucleotide - reduced + L-Xylulose | cytosol | 1.1.1.14, 1.1.1.10, 1.1.1.15 | - | -
Dehydro-L-gulonate decarboxylase | 3-Dehydro-L-gulonate + H+ <=> CO2 + L-Xylulose | cytosol | 4.1.1.34 | - | -
L-Arabinitol 4-Dehydrogenase | D-Arabitol + Nicotinamide adenine dinucleotide <=> H+ + Nicotinamide adenine dinucleotide - reduced + L-Xylulose | cytosol | - | - | -
Xylose reductase | H+ + Nicotinamide adenine dinucleotide phosphate - reduced + D-Xylose <=> Nicotinamide adenine dinucleotide phosphate + Xylitol | cytosol | 1.1.1.307, 1.1.1.21 | AKR1B1 or AKR1B10 | -
Xylitol dehydrogenase  D xyulose forming | Nicotinamide adenine dinucleotide + Xylitol <=> H+ + Nicotinamide adenine dinucleotide - reduced + D-Xylulose | cytosol | 1.1.1.14, 1.1.1.9 | - | -
Xylulokinase | ATP + D-Xylulose => ADP + H+ + D-Xylulose 5-phosphate | cytosol | 2.7.1.17 | XYLB | -
Ribulose 5-phosphate 3-epimerase | D-Ribulose 5-phosphate <=> D-Xylulose 5-phosphate | cytosol | 5.1.3.1 | RPE or RPE | -
Transketolase | Alpha-D-Ribose 5-phosphate + D-Xylulose 5-phosphate <=> Glyceraldehyde 3-phosphate + Sedoheptulose 7-phosphate | cytosol | 2.2.1.1 | TKT or TKTL2 or TKTL1 | -
Transaldolase | Glyceraldehyde 3-phosphate + Sedoheptulose 7-phosphate <=> D-Erythrose 4-phosphate + D-Fructose 6-phosphate | cytosol | 2.2.1.2 | TALDO1 | -
Transketolase | D-Erythrose 4-phosphate + D-Xylulose 5-phosphate <=> D-Fructose 6-phosphate + Glyceraldehyde 3-phosphate | cytosol | 2.2.1.1 | TKT or TKTL2 or TKTL1 | -
Ribulose 5-Phosphate 3-Epimerase | 2 D-Ribulose 5-phosphate <=> 2 D-Xylulose 5-phosphate | cytosol | - | RPE or RPE | -
Glucose-6-phosphate dehydrogenase, endoplasmic reticulum | D-Glucose 6-phosphate + Nicotinamide adenine dinucleotide <=> 6-phospho-D-glucono-1,5-lactone + H+ + Nicotinamide adenine dinucleotide - reduced | endoplasmic reticulum | 1.1.1.363, 1.1.1.388 | H6PD | -
Glucose 6 phosphate dehydrogenase  endoplasmic reticulum | D-Glucose 6-phosphate + Nicotinamide adenine dinucleotide phosphate <=> 6-phospho-D-glucono-1,5-lactone + H+ + Nicotinamide adenine dinucleotide phosphate - reduced | endoplasmic reticulum | 1.1.1.363, 1.1.1.49 | H6PD or G6PD | -
6-phosphogluconolactonase, endoplasmic reticulum | 6-phospho-D-glucono-1,5-lactone + H2O => 6-Phospho-D-gluconate + H+ | endoplasmic reticulum | 3.1.1.31 | H6PD | -
Phosphogluconate dehydrogenase, endoplasmic reticulum | 6-Phospho-D-gluconate + Nicotinamide adenine dinucleotide phosphate => CO2 + Nicotinamide adenine dinucleotide phosphate - reduced + D-Ribulose 5-phosphate | endoplasmic reticulum | 1.1.1.44, 1.1.1.351 | PGD | -
D-Ribose-5-phosphate ketol-isomerase Pentose phosphate pathway EC:5.3.1.6 | Alpha-D-Ribose 5-phosphate <=> D-Ribulose 5-phosphate | endoplasmic reticulum | 5.3.1.6 | RPIA | -
L-gulonate 3-dehydrogenase | L-gulonate + Nicotinamide adenine dinucleotide <=> 3-Dehydro-L-gulonate + H+ + Nicotinamide adenine dinucleotide - reduced | cytosol | 1.1.1.45 | - | -
Gulonate dehydrogenase, endoplasmic reticulum | D-Glucuronate + H+ + Nicotinamide adenine dinucleotide phosphate - reduced <=> L-gulonate + Nicotinamide adenine dinucleotide phosphate | endoplasmic reticulum | 1.1.1.19, 1.1.1.2 | - | -
D-ribulokinase (D-ribulose) | ATP + D-Ribulose => ADP + H+ + D-Ribulose 5-phosphate | cytosol | 2.7.1.16, 2.7.1.47 | RBKS | -
Ribose-5-phosphate isomerase | Alpha-D-Ribose 5-phosphate <=> D-Ribulose 5-phosphate | cytosol | 5.3.1.6 | RPIA | -
UDP-glucuronate glucuronohydrolase | H2O + UDP-D-glucuronate => D-Glucuronate + H+ + UDP | cytosol | 2.4.1.17 | - | -
Glucose 6-Phosphate Dehydrogenase | 3 D-Glucose 6-phosphate + 3 Nicotinamide adenine dinucleotide phosphate => 3 6-phospho-D-glucono-1,5-lactone + 3 H+ + 3 Nicotinamide adenine dinucleotide phosphate - reduced | cytosol | - | G6PD | -
6-Phosphogluconolactonase | 3 6-phospho-D-glucono-1,5-lactone + 3 H2O => 3 6-Phospho-D-gluconate + 3 H+ | cytosol | - | PGLS | -
Phosphogluconate Dehydrogenase | 3 6-Phospho-D-gluconate + 3 Nicotinamide adenine dinucleotide phosphate => 3 CO2 + 3 Nicotinamide adenine dinucleotide phosphate - reduced + 3 D-Ribulose 5-phosphate | cytosol | - | PGD | -
Phosphogluconate dehydrogenase | 6-Phospho-D-gluconate + Nicotinamide adenine dinucleotide phosphate => CO2 + Nicotinamide adenine dinucleotide phosphate - reduced + D-Ribulose 5-phosphate | cytosol | 1.1.1.44, 1.1.1.351 | PGD | -
Gluconokinase | ATP + D-Gluconate <=> 6-Phospho-D-gluconate + ADP + H+ | cytosol | 2.7.1.12 | - | -
6-phosphogluconolactonase | 6-phospho-D-glucono-1,5-lactone + H2O => 6-Phospho-D-gluconate + H+ | cytosol | 3.1.1.31 | PGLS | -
Glucose 6-phosphate dehydrogenase | D-Glucose 6-phosphate + Nicotinamide adenine dinucleotide phosphate <=> 6-phospho-D-glucono-1,5-lactone + H+ + Nicotinamide adenine dinucleotide phosphate - reduced | cytosol | 1.1.1.363, 1.1.1.49 | G6PD | -
Phosphopentomutase 2 (deoxyribose) | 2-Deoxy-D-ribose 1-phosphate <=> 2-Deoxy-D-ribose 5-phosphate | cytosol | 5.4.2.7 | PGM2 | -
Deoxyribose-phosphate aldolase | 2-Deoxy-D-ribose 5-phosphate => Acetaldehyde + Glyceraldehyde 3-phosphate | cytosol | 4.1.2.4 | DERA | -
Ribokinase | ATP + D-Ribose => ADP + H+ + Alpha-D-Ribose 5-phosphate | cytosol | 2.7.1.15 | RBKS | -
Phosphoribosylpyrophosphate synthetase | ATP + Alpha-D-Ribose 5-phosphate => AMP + H+ + 5-Phospho-alpha-D-ribose 1-diphosphate | cytosol | 2.7.6.1 | PRPS1L1 or PRPS1 or PRPS1L1 or PRPS2 | -
Phosphopentomutase | Alpha-D-Ribose 1-phosphate <=> Alpha-D-Ribose 5-phosphate | cytosol | 5.4.2.7, 5.4.2.2 | PGM1 or PGM2 | -
Deoxyribokinase | ATP + Deoxyribose => 2-Deoxy-D-ribose 5-phosphate + ADP + H+ | cytosol | 2.7.1.15 | RBKS | -
Hydrolysis of glycylphenylalanine | Glycylphenylalanine + H2O <=> Glycine + L-Phenylalanine | cytosol | 3.4.11.2 | - | -
UDPglucuronate uridine-monophosphohydrolase | H2O + UDP-D-glucuronate => D-Glucuronate 1-phosphate + 2 H+ + UMP | cytosol | - | - | -
Glucuronate 1-phosphate phosphatase | D-Glucuronate 1-phosphate + H2O => D-Glucuronate + Phosphate | cytosol | - | - | -
Ribitol:NAD+ 2-oxidoreductase Pentose and glucuronate interconversions EC:1.1.1.56 | H+ + Nicotinamide adenine dinucleotide - reduced + D-Ribose <=> Nicotinamide adenine dinucleotide + Ribitol | cytosol | 1.1.1.21 | - | -

Subsystem: Pentose phosphate pathway